Malondialdehyde (part 1 of 8)
Mus musculus, Comparative Toxicogenomics Database, MeSH D008315

Malondialdehyde results in decreased expression of protein:
- Nos2 (PMID 20940037)

Interactions in context:
- [AADAC protein affects the susceptibility to Carbon Tetrachloride] which affects the abundance of Malondialdehyde (PMID 39367970)
- [ABCB1A mutant form co-treated with triptolide] results in increased abundance of Malondialdehyde (PMID 26134275)
- AGT protein modified form results in increased abundance of Malondialdehyde (PMID 30703374)
- FNDC5 protein inhibits the reaction [AGT protein modified form results in increased abundance of Malondialdehyde] (PMID 30703374)
- ALDH1A1 protein results in increased metabolism of Malondialdehyde (PMID 21256123)
- ALDH3A1 protein results in increased metabolism of Malondialdehyde (PMID 21256123)
- APC protein affects the abundance of Malondialdehyde (PMID 15063141)
- bis(2-guanidinoethyl)disulfide inhibits the reaction [APC protein affects the abundance of Malondialdehyde] (PMID 15063141)
- FeCl tetrakis-2-(triethyleneglycolmonomethylether)pyridylporphyrin inhibits the reaction [APC protein affects the abundance of Malondialdehyde] (PMID 15063141)
- N-(oxo-5,6-dihydrophenanthridin-2-yl)-N,N-dimethylacetamide hydrochloride inhibits the reaction [APC protein affects the abundance of Malondialdehyde] (PMID 15063141)
- APP protein modified form results in increased abundance of Malondialdehyde (PMID 29545167)
- vitexin inhibits the reaction [APP protein modified form results in increased abundance of Malondialdehyde] (PMID 29545167)
- CYBB protein results in increased abundance of Malondialdehyde (PMID 19417757)
- [lead nitrate co-treated with EIF2AK1 gene mutant form] results in increased abundance of Malondialdehyde (PMID 25411909)
- FOXO3 protein inhibits the reaction [SRT1720 inhibits the reaction [Tobacco Smoke Pollution results in increased abundance of Malondialdehyde]] (PMID 24633890)
- GJB1 protein results in decreased abundance of Malondialdehyde (PMID 27859493)
- [Trichloroethylene co-treated with Malondialdehyde analog] results in increased expression of IFNG protein (PMID 18267128)
- IL1B gene mutant form results in increased abundance of Malondialdehyde (PMID 37540211)
- [Trichloroethylene co-treated with Malondialdehyde analog] results in increased expression of IL2 protein (PMID 18267128)
- Amino Acids inhibits the reaction [KL gene mutant form results in increased abundance of Malondialdehyde] (PMID 25309793)
- H 1356 inhibits the reaction [Amino Acids inhibits the reaction [KL gene mutant form results in increased abundance of Malondialdehyde]] (PMID 25309793)
- KL gene mutant form results in increased abundance of Malondialdehyde (PMID 25309793)
- Malondialdehyde promotes the reaction [MAPT protein binds to MAPT protein] (PMID 17082178)
- METTL14 protein promotes the reaction [Doxorubicin results in increased abundance of Malondialdehyde] (PMID 34648132)
- MICAL2 mRNA promotes the reaction [Carbon Tetrachloride results in increased abundance of Malondialdehyde] (PMID 32659284)
- MIR203 mRNA inhibits the reaction [Carbon Tetrachloride results in increased abundance of Malondialdehyde] (PMID 32659284)
- NFE2L2 protein inhibits the reaction [Tobacco Smoke Pollution results in increased abundance of Malondialdehyde] (PMID 24633890)
- [SELENOM protein affects the susceptibility to Melatonin] which affects the abundance of Malondialdehyde (PMID 36504304)
- SHC1 protein promotes the reaction [Carbon Tetrachloride results in increased abundance of Malondialdehyde] (PMID 32659284)
- SIRT1 protein inhibits the reaction [Tobacco Smoke Pollution results in increased abundance of Malondialdehyde] (PMID 24633890)
- Acetylcysteine inhibits the reaction [XRCC1 gene mutant form results in increased abundance of Malondialdehyde] (PMID 30998386)
- Acetylcysteine promotes the reaction [XRCC1 protein results in decreased abundance of Malondialdehyde] (PMID 30998386)
- XRCC1 gene mutant form results in increased abundance of Malondialdehyde (PMID 30998386)
- XRCC1 protein results in decreased abundance of Malondialdehyde (PMID 30998386)

Effects on cell and tissue processes:
- [1-Methyl-4-phenyl-1,2,3,6-tetrahydropyridine affects cell redox homeostasis] which results in decreased abundance of Malondialdehyde, in Corpus Striatum (PMID 27235848)
- 3-(1-azepanylsulfonyl)-N-(3-bromphenyl)benzamide inhibits the reaction [[1-Methyl-4-phenyl-1,2,3,6-tetrahydropyridine affects cell redox homeostasis] which results in decreased abundance of Malondialdehyde], in Corpus Striatum (PMID 27235848)
- [Lipopolysaccharides results in increased cellular response to oxidative stress] which results in increased abundance of Malondialdehyde, in Lung (PMID 31804693)
- Zinc Oxide promotes the reaction [[Lipopolysaccharides results in increased cellular response to oxidative stress] which results in increased abundance of Malondialdehyde], in Lung (PMID 31804693)
- [[naringin results in decreased cellular response to UV-B] which results in decreased lipid oxidation] which results in decreased abundance of Malondialdehyde, in NIH 3T3 Cells (PMID 30512238)
- 18alpha,20beta-hydroxy-11-oxo-norolean-12-en-3beta-yl-2-O-beta-D-glucopyranurosyl-alpha-D-glucopyranosiduronate magnesium tetrahydrate inhibits the reaction [[Arsenic Trioxide results in increased detection of oxidative stress] which results in increased abundance of Malondialdehyde], in Serum (PMID 33846815, 35317438)
- 18alpha,20beta-hydroxy-11-oxo-norolean-12-en-3beta-yl-2-O-beta-D-glucopyranurosyl-alpha-D-glucopyranosiduronate magnesium tetrahydrate inhibits the reaction [[Arsenic Trioxide results in increased detection of oxidative stress] which results in increased abundance of Malondialdehyde], in Kidney (PMID 35317438)
- [1-Methyl-4-phenyl-1,2,3,6-tetrahydropyridine results in increased detection of oxidative stress] which results in increased abundance of Malondialdehyde, in Substantia Nigra (PMID 38016618, 38629493)
- [[1-Methyl-4-phenylpyridinium co-treated with SNCA protein] results in increased detection of oxidative stress] which results in increased abundance of Malondialdehyde, in Microglia, Cell Line, Transformed (PMID 38016618)
- [1-Methyl-4-phenylpyridinium results in increased detection of oxidative stress] which results in increased abundance of Malondialdehyde, in Mesencephalon, Dopaminergic Neurons, Cell Line (PMID 34967706)
- [1-Naphthylisothiocyanate results in increased detection of oxidative stress] which results in increased abundance of Malondialdehyde, in Liver (PMID 36008890, 39019095)
- 2-(1,3-benzodioxol-5-yl)-N-(5-methyl-4-(1-(2-methylbenzoyl)-2,3-dihydroindol-5-yl)-1,3-thiazol-2-yl)acetamide inhibits the reaction [Isoflurane inhibits the reaction [[[Glucose deficiency co-treated with Oxygen deficiency] results in increased detection of oxidative stress] which results in increased abundance of Malondialdehyde]], in Cerebral Cortex, Neurons, Cells, Cultured (PMID 33508982)
- 2-(1,3-benzodioxol-5-yl)-N-(5-methyl-4-(1-(2-methylbenzoyl)-2,3-dihydroindol-5-yl)-1,3-thiazol-2-yl)acetamide promotes the reaction [[[Glucose deficiency co-treated with Oxygen deficiency] results in increased detection of oxidative stress] which results in increased abundance of Malondialdehyde], in Cerebral Cortex, Neurons, Cells, Cultured (PMID 33508982)
- [2-((6-chloro-1,1,2,2,3,3,4,4,5,5,6,6-dodecafluorohexyl)oxy)-1,1,2,2-tetrafluoroethanesulfonic acid results in increased detection of oxidative stress] which results in increased abundance of Malondialdehyde, in Kidney (PMID 39447956)
- [3,4,5,3',4'-pentachlorobiphenyl results in increased detection of oxidative stress] which results in increased abundance of Malondialdehyde, in Colon (PMID 37598416)
- 3,4-dihydroxyphenylethanol inhibits the reaction [[Diquat results in increased detection of oxidative stress] which results in increased abundance of Malondialdehyde], in Serum (PMID 36572071)
- (4-(((2-(3-fluoro-4-(trifluoromethyl)phenyl)-4-methyl-1,3-thiazol-5-yl)methyl)sulfanyl)-2-methylphenoxy)acetic acid inhibits the reaction [[Acetaminophen results in increased detection of oxidative stress] which results in increased abundance of Malondialdehyde], in Liver (PMID 39617257)
- 6-chloro-2,3,4,9-tetrahydro-1H-carbazole-1-carboxamide inhibits the reaction [[Lipopolysaccharides results in increased detection of oxidative stress] which results in increased abundance of Malondialdehyde], in Kidney (PMID 37436358)
- 6-chloro-2,3,4,9-tetrahydro-1H-carbazole-1-carboxamide inhibits the reaction [Niacin inhibits the reaction [[ferric ammonium citrate results in increased detection of oxidative stress] which results in increased abundance of Malondialdehyde]], in Skull, Osteoblasts, Cell Line (PMID 38081572)
- 6-formyl-5-isopropyl-3-hydroxymethyl-7-methyl-1H-indene inhibits the reaction [[Methamphetamine results in increased detection of oxidative stress] which results in increased abundance of Malondialdehyde], in Retina, Photoreceptor Cells, Cell Line, Tumor (PMID 31928234)
- [AB-FUBINACA results in increased detection of oxidative stress] which results in increased abundance of Malondialdehyde, in Hippocampus (PMID 38823587)
- [Acetaminophen results in increased detection of oxidative stress] which results in increased abundance of Malondialdehyde, in Liver (PMID 39617257)
- Acetylcysteine inhibits the reaction [[[Iron-Dextran Complex results in increased abundance of Iron] which results in increased detection of oxidative stress] which results in increased abundance of Malondialdehyde], in Serum (PMID 38971422)
- Acetylcysteine inhibits the reaction [[[Iron-Dextran Complex results in increased abundance of Iron] which results in increased detection of oxidative stress] which results in increased abundance of Malondialdehyde], in Osteocytes, Cell Line, Intracellular Space (PMID 38971422)
- Acetylcysteine inhibits the reaction [[lipopolysaccharide, E coli O55-B5 results in increased detection of oxidative stress] which results in increased abundance of Malondialdehyde], in Lung (PMID 37369159)
- Acetylcysteine inhibits the reaction [[lipopolysaccharide, E coli O55-B5 results in increased detection of oxidative stress] which results in increased abundance of Malondialdehyde], in Serum (PMID 37369159)
- Acetylcysteine inhibits the reaction [[[nickel chloride results in increased abundance of Nickel] which results in increased detection of oxidative stress] which results in increased abundance of Malondialdehyde], in Lung (PMID 38488660)
- [Acrylamide affects detection of oxidative stress] which results in increased abundance of Malondialdehyde, in Ovary (PMID 34906654)
- [Acrylamide affects detection of oxidative stress] which results in increased abundance of Malondialdehyde, in Liver (PMID 34896238)
- Acrylamide inhibits the reaction [[Streptozocin affects detection of oxidative stress] which results in increased abundance of Malondialdehyde], in Liver (PMID 34896238)
- [Aflatoxin B1 affects detection of oxidative stress] which results in increased abundance of Malondialdehyde, in Liver (PMID 35063475)
- [Aflatoxin B1 results in increased detection of oxidative stress] which results in increased abundance of Malondialdehyde, in Kidney (PMID 35304092)
- [[Air Pollutants results in increased abundance of Particulate Matter] which affects detection of oxidative stress] which results in increased abundance of Malondialdehyde, in Hippocampus (PMID 34150234)
- albicanol inhibits the reaction [[Galactose results in increased detection of oxidative stress] which results in increased abundance of Malondialdehyde], in Serum (PMID 33761044)
- alpha-solamargine inhibits the reaction [[Sevoflurane results in increased detection of oxidative stress] which results in increased abundance of Malondialdehyde], in Hippocampus, Neurons, Cell Line (PMID 35350913)
- ambrisentan inhibits the reaction [[Cisplatin results in increased detection of oxidative stress] which results in increased abundance of Malondialdehyde], in Kidney (PMID 39892498)
- [amyloid beta-protein (1-42) affects detection of oxidative stress] which results in increased abundance of Malondialdehyde, in Microglia, Cell Line (PMID 35714925)
- Apigenin inhibits the reaction [[Methotrexate results in increased detection of oxidative stress] which results in increased abundance of Malondialdehyde], in Erythrocytes (PMID 33845614)
- Apigenin inhibits the reaction [[Methotrexate results in increased detection of oxidative stress] which results in increased abundance of Malondialdehyde], in Liver (PMID 33845614)
- Apigenin inhibits the reaction [[Methotrexate results in increased detection of oxidative stress] which results in increased abundance of Malondialdehyde], in Kidney (PMID 33845614)
- [Arsenic results in increased detection of oxidative stress] which results in increased abundance of Malondialdehyde, in Liver (PMID 35821281)
- [Arsenic results in increased detection of oxidative stress] which results in increased abundance of Malondialdehyde, in Testis (PMID 37084658)
- [Arsenic Trioxide results in increased detection of oxidative stress] which results in increased abundance of Malondialdehyde, in Serum (PMID 33846815, 35088608, 35317438)
- [Arsenic Trioxide results in increased detection of oxidative stress] which results in increased abundance of Malondialdehyde, in Kidney (PMID 35317438)
- [Atrazine results in increased detection of oxidative stress] which results in increased abundance of Malondialdehyde, in Cerebrum (PMID 36216167)
- baicalin inhibits the reaction [[1-Methyl-4-phenyl-1,2,3,6-tetrahydropyridine results in increased detection of oxidative stress] which results in increased abundance of Malondialdehyde], in Substantia Nigra (PMID 38016618)
- baicalin inhibits the reaction [[[1-Methyl-4-phenylpyridinium co-treated with SNCA protein] results in increased detection of oxidative stress] which results in increased abundance of Malondialdehyde], in Microglia, Cell Line, Transformed (PMID 38016618)
- baicalin inhibits the reaction [[Arsenic Trioxide results in increased detection of oxidative stress] which results in increased abundance of Malondialdehyde], in Serum (PMID 35088608)
- [Benzene results in increased detection of oxidative stress] which results in increased abundance of Malondialdehyde, in Plasma (PMID 35090963)
- [Benzene results in increased detection of oxidative stress] which results in increased abundance of Malondialdehyde, in Spleen (PMID 35090963)
- [Benzo(a)pyrene results in increased detection of oxidative stress] which results in increased abundance of Malondialdehyde, in Osteocytes, Cell Line (PMID 35777681)
- Berberine inhibits the reaction [[Particulate Matter results in increased detection of oxidative stress] which results in increased abundance of Malondialdehyde], in Lung (PMID 37839514)
- [bisphenol A results in increased detection of oxidative stress] which results in increased abundance of Malondialdehyde, in Spermatozoa (PMID 36966614)
- [bisphenol A results in increased detection of oxidative stress] which results in increased abundance of Malondialdehyde, in Colon (PMID 36633214)
- [bisphenol S results in increased detection of oxidative stress] which results in increased abundance of Malondialdehyde, in Liver (PMID 35561261)
- [Busulfan results in increased detection of oxidative stress] which results in increased abundance of Malondialdehyde, in Testis (PMID 38123000)
- [[Cadmium Chloride results in increased abundance of Cadmium] which results in increased detection of oxidative stress] which results in increased abundance of Malondialdehyde, in Lung (PMID 37022104)
- Cadmium promotes the reaction [[Dietary Fats results in increased detection of oxidative stress] which results in increased abundance of Malondialdehyde], in Heart (PMID 34875320)
- [calycosin-7-O-beta-D-glucoside results in increased detection of oxidative stress] which results in increased abundance of Malondialdehyde, in Serum (PMID 36812960)
- [Cantharidin results in increased detection of oxidative stress] which results in increased abundance of Malondialdehyde, in Kidney (PMID 36907384)
- [Carbon Tetrachloride results in increased detection of oxidative stress] which results in increased abundance of Malondialdehyde, in Liver (PMID 38348705)
- catalpol inhibits the reaction [[Lipopolysaccharides results in increased detection of oxidative stress] which results in increased abundance of Malondialdehyde], in Kidney (PMID 37436358)
- [Chlorpyrifos results in increased detection of oxidative stress] which results in increased abundance of Malondialdehyde, in Microglia, Cell Line, Transformed (PMID 33839396)
- [Cisplatin results in increased detection of oxidative stress] which results in increased abundance of Malondialdehyde, in Kidney (PMID 34476871, 39892498)
- Colchicine inhibits the reaction [[Carbon Tetrachloride results in increased detection of oxidative stress] which results in increased abundance of Malondialdehyde], in Liver (PMID 38348705)
- Curcumin inhibits the reaction [[Aflatoxin B1 affects detection of oxidative stress] which results in increased abundance of Malondialdehyde], in Liver (PMID 35063475)
- Curcumin inhibits the reaction [[Firemaster BP-6 results in increased detection of oxidative stress] which results in increased abundance of Malondialdehyde], in Liver (PMID 39934342)
- [Cyclophosphamide results in increased detection of oxidative stress] which results in increased abundance of Malondialdehyde, in Urinary Bladder (PMID 37690746)
- [cyhalothrin results in increased detection of oxidative stress] which results in increased abundance of Malondialdehyde, in Liver (PMID 36529352)
- daphnetin inhibits the reaction [[Dextran Sulfate results in increased detection of oxidative stress] which results in increased abundance of Malondialdehyde], in Colon (PMID 37209277)
- [decabromobiphenyl ether results in increased detection of oxidative stress] which results in increased abundance of Malondialdehyde, in Intestines (PMID 35266255)
- decursin inhibits the reaction [[Streptozocin results in increased detection of oxidative stress] which results in increased abundance of Malondialdehyde], in Sciatic Nerve (PMID 39299373)
- decursin inhibits the reaction [[Streptozocin results in increased detection of oxidative stress] which results in increased abundance of Malondialdehyde], in Ganglia, Spinal (PMID 39299373)
- decursin inhibits the reaction [[Streptozocin results in increased detection of oxidative stress] which results in increased abundance of Malondialdehyde], in Spinal Cord (PMID 39299373)
- Deferoxamine inhibits the reaction [[[Iron-Dextran Complex results in increased abundance of Iron] which results in increased detection of oxidative stress] which results in increased abundance of Malondialdehyde], in Serum (PMID 38971422)
- Deferoxamine inhibits the reaction [[[Iron-Dextran Complex results in increased abundance of Iron] which results in increased detection of oxidative stress] which results in increased abundance of Malondialdehyde], in Osteocytes, Cell Line, Intracellular Space (PMID 38971422)
- Deferoxamine inhibits the reaction [[Valproic Acid results in increased detection of oxidative stress] which results in increased abundance of Malondialdehyde], in Liver (PMID 39147356)
- dendrobine inhibits the reaction [[[Isoniazid co-treated with Rifampin] results in increased detection of oxidative stress] which results in increased abundance of Malondialdehyde], in Liver (PMID 32633153)
- Dexamethasone inhibits the reaction [[Paraquat results in increased detection of oxidative stress] which results in increased abundance of Malondialdehyde], in Lung (PMID 34455893)
- [Dextran Sulfate results in increased detection of oxidative stress] which results in increased abundance of Malondialdehyde, in Colon (PMID 37209277)
- [Diacetyl results in increased detection of oxidative stress] which results in increased abundance of Malondialdehyde, in Liver (PMID 37399938)
- [Dibutyl Phthalate results in increased detection of oxidative stress] which results in increased abundance of Malondialdehyde, in Ovary (PMID 37277016)
- [Dibutyl Phthalate results in increased detection of oxidative stress] which results in increased abundance of Malondialdehyde, in Kidney (PMID 33729022)
- [Dietary Fats results in increased detection of oxidative stress] which results in increased abundance of Malondialdehyde, in Liver (PMID 32759940, 36828244)
- [Dietary Fats results in increased detection of oxidative stress] which results in increased abundance of Malondialdehyde, in Heart (PMID 34875320)
- [Dietary Fats results in increased detection of oxidative stress] which results in increased abundance of Malondialdehyde, in Intestines (PMID 39921560)
- [Diethylhexyl Phthalate results in increased detection of oxidative stress] which results in increased abundance of Malondialdehyde, in Testis (PMID 35196152)
- [Diethylhexyl Phthalate results in increased detection of oxidative stress] which results in increased abundance of Malondialdehyde, in Muscle, Skeletal, Cells (PMID 35659966)
- [Diethylhexyl Phthalate results in increased detection of oxidative stress] which results in increased abundance of Malondialdehyde, in Spleen (PMID 35917956)
- [Diethylhexyl Phthalate results in increased detection of oxidative stress] which results in increased abundance of Malondialdehyde, in Cerebral Cortex (PMID 35818324)
- [Diethylhexyl Phthalate results in increased detection of oxidative stress] which results in increased abundance of Malondialdehyde, in Kidney Glomerulus, Podocytes, Cell Line, Transformed (PMID 39515621)
- diisononyl phthalate promotes the reaction [[Fluorescein-5-isothiocyanate results in increased detection of oxidative stress] which results in increased abundance of Malondialdehyde], in Ear (PMID 27863430)
- diisononyl phthalate promotes the reaction [[Fluorescein-5-isothiocyanate results in increased detection of oxidative stress] which results in increased abundance of Malondialdehyde], in Spleen (PMID 27863430)
- [Dinitrochlorobenzene results in increased detection of oxidative stress] which results in increased abundance of Malondialdehyde, in Skin (PMID 34651546)
- [Diquat results in increased detection of oxidative stress] which results in increased abundance of Malondialdehyde, in Serum (PMID 35268077, 36572071)
- [Doxorubicin results in increased detection of oxidative stress] which results in increased abundance of Malondialdehyde, in Heart (PMID 35667395, 36639017, 37030624)
- [Doxorubicin results in increased detection of oxidative stress] which results in increased abundance of Malondialdehyde, in Serum (PMID 36639017)
- [Doxorubicin results in increased detection of oxidative stress] which results in increased abundance of Malondialdehyde, in Myocardium (PMID 39089415)
- [Ethanol results in increased detection of oxidative stress] which results in increased abundance of Malondialdehyde, in Liver (PMID 39862944)
- [Ethanol results in increased detection of oxidative stress] which results in increased abundance of Malondialdehyde, in Serum (PMID 39862944)
- [Ethanol results in increased detection of oxidative stress] which results in increased abundance of Malondialdehyde, in Hepatocytes, Cell Line, Transformed (PMID 39862944)
- [[ethylene dichloride co-treated with Ethanol] results in increased detection of oxidative stress] which results in increased abundance of Malondialdehyde, in Liver (PMID 37150348)
- Famotidine inhibits the reaction [[Indomethacin results in increased detection of oxidative stress] which results in increased abundance of Malondialdehyde], in Stomach (PMID 38447874)
- [ferric ammonium citrate results in increased detection of oxidative stress] which results in increased abundance of Malondialdehyde, in Skull, Osteoblasts, Cell Line (PMID 38081572)
- ferrostatin-1 inhibits the reaction [[triptolide results in increased detection of oxidative stress] which results in increased abundance of Malondialdehyde], in Spermatocytes, Cell Line (PMID 38960301)
- ferrostatin-1 inhibits the reaction [[triptolide results in increased detection of oxidative stress] which results in increased abundance of Malondialdehyde], in Testis (PMID 38960301)
- ferrostatin-1 inhibits the reaction [[Valproic Acid results in increased detection of oxidative stress] which results in increased abundance of Malondialdehyde], in Liver (PMID 39147356)
- ferulic acid inhibits the reaction [[[sodium arsenite results in increased abundance of Arsenic] which results in increased detection of oxidative stress] which results in increased abundance of Malondialdehyde], in Colon (PMID 38881217)
- [Firemaster BP-6 results in increased detection of oxidative stress] which results in increased abundance of Malondialdehyde, in Liver (PMID 39934342)
- Flavonoids inhibits the reaction [[bisphenol A results in increased detection of oxidative stress] which results in increased abundance of Malondialdehyde], in Spermatozoa (PMID 36966614)
- [Fluorescein-5-isothiocyanate results in increased detection of oxidative stress] which results in increased abundance of Malondialdehyde, in Ear (PMID 27863430)
- [Fluorescein-5-isothiocyanate results in increased detection of oxidative stress] which results in increased abundance of Malondialdehyde, in Spleen (PMID 27863430)
- [Fluorouracil results in increased detection of oxidative stress] which results in increased abundance of Malondialdehyde, in Serum (PMID 37338137)
- Folic Acid inhibits the reaction [[sodium arsenite results in increased detection of oxidative stress] which results in increased abundance of Malondialdehyde], in Cerebellum (PMID 39720976)
- [Folic Acid results in increased detection of oxidative stress] which results in increased abundance of Malondialdehyde, in Kidney (PMID 35772596)
- [Galactose results in increased detection of oxidative stress] which results in increased abundance of Malondialdehyde, in Serum (PMID 33761044)
- Gallic Acid inhibits the reaction [[Diethylhexyl Phthalate results in increased detection of oxidative stress] which results in increased abundance of Malondialdehyde], in Testis (PMID 35196152)
- gamma-glutamylcysteine inhibits the reaction [[amyloid beta-protein (1-42) affects detection of oxidative stress] which results in increased abundance of Malondialdehyde], in Microglia, Cell Line (PMID 35714925)
- ginsenoside Rg3 inhibits the reaction [[[Streptozocin co-treated with Dietary Fats] results in increased detection of oxidative stress] which results in increased abundance of Malondialdehyde], in Serum (PMID 39579577)
- [[Glucose deficiency co-treated with Oxygen deficiency] results in increased detection of oxidative stress] which results in increased abundance of Malondialdehyde, in Cerebral Cortex, Neurons, Cells, Cultured (PMID 33508982)
- [Glyphosate results in increased detection of oxidative stress] which results in increased abundance of Malondialdehyde, in Liver (PMID 36608876)
- [gossypol acetic acid results in increased abundance of Gossypol] promotes the reaction [[ponatinib affects detection of oxidative stress] which results in decreased abundance of Malondialdehyde] (PMID 34699866)
- hydroxysafflor yellow A inhibits the reaction [[Ovalbumin results in increased detection of oxidative stress] which results in increased abundance of Malondialdehyde] (PMID 37195255)
- [Indomethacin results in increased detection of oxidative stress] which results in increased abundance of Malondialdehyde, in Stomach (PMID 38447874)
- [[Iron-Dextran Complex results in increased abundance of Iron] which results in increased detection of oxidative stress] which results in increased abundance of Malondialdehyde, in Serum (PMID 38971422)
- [[Iron-Dextran Complex results in increased abundance of Iron] which results in increased detection of oxidative stress] which results in increased abundance of Malondialdehyde, in Osteocytes, Cell Line, Intracellular Space (PMID 38971422)
- Isoflurane inhibits the reaction [2-(1,3-benzodioxol-5-yl)-N-(5-methyl-4-(1-(2-methylbenzoyl)-2,3-dihydroindol-5-yl)-1,3-thiazol-2-yl)acetamide promotes the reaction [[[Glucose deficiency co-treated with Oxygen deficiency] results in increased detection of oxidative stress] which results in increased abundance of Malondialdehyde]], in Cerebral Cortex, Neurons, Cells, Cultured (PMID 33508982)
